Betaine aspartate
KEGG drug D07524
Also called: Somathl (TN)

Properties:
Formula: C4H6NO4. C5H12NO2
Exact mass: 250.1165
Mol weight: 250.25

Efficacy:
Choleretic, Hepatoprotectant

Classification:
Anatomical Therapeutic Chemical (ATC) classification > A ALIMENTARY TRACT AND METABOLISM > A16 OTHER ALIMENTARY TRACT AND METABOLISM PRODUCTS > A16A OTHER ALIMENTARY TRACT AND METABOLISM PRODUCTS > A16AA Amino acids and derivatives > A16AA06 Betaine

Comment:
ATC code: A16AA06
Chemical structure group: DG00145
Product (DG00145): D07523<JP/US>

Cross-references:
CAS: 52921-08-1
PubChem: 51091847
LigandBox: D07524
NIKKAJI: J244.391K
